Model depicting the role of the PP1A signaling pathway in coordinating the activation of BRD4 and P-TEFb for inducible gene expression
Histone Cross-talk Connects Protein Phosphatase 1α (PP1α) and Histone Deacetylase (HDAC) Pathways to Regulate the Functional Transition of Bromodomain-containing 4 (BRD4) for Inducible Gene Expression. Xiangming Hu, et al. J Biol Chem. 2014 Aug 15;289(33):23154-23167. PMC4132813, F8

A model depicting the role of the PP1α signaling pathway in coordinating the activation of BRD4 and P-TEFb for inducible gene expression. Top: (1) in the absence of external signals, almost all BRD4 is locked up in nucleosomes containing histone modifications of H4K5ac/K8ac and H3S10ph. H3S10ph prevents HDAC from deacetylating H4K5ac/K8ac, thereby prohibiting the inappropriate activation of BRD4 (2). Upon stimulation, the external signals (left) trigger the activation of PP1α, which in association with partner A, dephosphorylates H3S10ph (3). Subsequently, the signal-activated HDAC1/2/3 deacetylate H4K5ac/K8ac, which leads to BRD4 release from chromatin. Bottom: (1) meanwhile, the signal-activated phosphatase PP2B induces a conformational change in the inactive 7SK complex to expose CDK9 T186ph (2). Consequently, PP1α with partner B is able to dephosphorylate CDK9 at Thr186, thereby liberating P-TEFb from the inactive 7SK complex () (3). Through selective association with the transcriptionally active form of P-TEFb that has its CDK9 T-loop re-phosphorylated by unknown kinase(s), (4) the released BRD4 mediates the recruitment of P-TEFb to the promoter-proximal region to enhance the processivity of RNA Pol II for productive elongation.

Automatic matches of the figure's words to Homo sapiens gene names (unchecked): BRD4, HEXIM1, CDK9
